# di-trans,poly-cis-Decaprenyl diphosphate
KEGG compound C04509
Also called: ditrans,heptacis-Decaprenyl diphosphate

Properties
- Formula: C50H84O7P2
- Exact mass: 858.5692
- Mol weight: 859.14

Reactions
- di-trans,poly-cis-Decaprenyl diphosphate + Isopentenyl diphosphate <=> Diphosphate + di-trans,poly-cis-Undecaprenyl diphosphate (R07269, EC 2.5.1.-)
- di-trans,poly-cis-Nonaprenyl diphosphate + Isopentenyl diphosphate <=> di-trans,poly-cis-Decaprenyl diphosphate + Diphosphate (R08753, EC 2.5.1.-)

Classification
- Lipids > PR  Prenol lipids > PR03 Polyprenols > PR0303 Bactoprenol diphosphates

Cross-references
- PubChem: 7123
- LIPIDMAPS: LMPR03030009
- J-GLOBAL: J2.751.525H
